Transport systems of one family in the Transporter Classification Database (Recognized transporters of unknown biochemical mechanism).

Autophagy-related protein complex of Saccharomyces cerevisiae (Munakata and Klionsky, 2010). Different levels of autophagy activity reflect differences in autophagosome formation, correlating with the delivery of Atg9 to the PAS. Phosphorylation regulates the Atg9 interaction with Atg23 and Atg27 (Feng et al. 2016). Atg27 is required for Atg9 cycling, and shuttles between the pre-autophagosomal structure, mitochondria, and the Golgi complex (Yen et al. 2007). Atg9 colocalizes with Atg2 at the expanding edge of the isolation membrane (IM), where Atg2 receives phospholipids from the endoplasmic reticulum (ER). Matoba et al. 2020 reported that yeast and human Atg9 are lipid scramblases that translocate phospholipids between outer and inner leaflets of liposomes in vitro. Cryo-EM of fission yeast Atg9 revealed a homotrimer, with two connected pores forming a path between the two membrane leaflets: one pore, located at a protomer, opens laterally to the cytoplasmic leaflet; the other, at the trimer center, traverses the membrane vertically. Mutation of residues lining the pores impaired IM expansion and autophagy activity in yeast and abolished Atg9's ability to transport phospholipids between liposome leaflets. Thus, phospholipids delivered by Atg2 are translocated from the cytoplasmic to the luminal leaflet by Atg9, thereby driving autophagosomal membrane expansion. Guardia et al. 2020 solved a high-resolution cryoEM structure of the ubiquitously expressed human ATG9A isoform. ATG9A is a domain-swapped homotrimer with a unique fold, and has an internal network of branched cavities. The functional importance of the cavity-lining residues which could serve as conduits for transport of hydrophilic moieties, such as lipid headgroups, across the bilayer has been suggested (Guardia et al. 2020). Transbilayer phospholipid movement that is mediated by Atg9 is involved in the biogenesis of autophagosomes (Orii et al. 2021).
  Example: Autophagy-related protein complex of Saccharomyces cerevisiae Atg9 (997 aas; 6TMSs) (Q12142) (homologous to Q5ANC9 below) Atg11 (1178 aas; 0TMSs) (Q12527) Atg23 (453 aas; 0 TMSs) (Q06671) Atg27 (271 aas; ≤ 2 TMSs) (P46987) Atg1 (897 aas; ≤ 2 TMSs) (P53104) Atg2 (1592 aas; ≤ 2 TMSs) (P53855) Atg13 (738 aas; ≤ 2 TMSs) (Q06628) Atg18 (500 aas; ≤ 2 TMSs) (P43601) Atg9 (528 aas) (Q5ANC9) (homologous to Q12142 above) Atg22 (528 aas; 12 TMSs) (P25568) This protein is a member of the MFS and also has TC# 2.A.1.24.1. [Yeast]
  Proteins: ATG9 (Q12142) - Autophagy-related protein 9 - Saccharomyces cerevisiae (strain ATCC 204508 / S288c) (Baker's yeast) - 6 TMS - Preautophagosomal structure membrane / Multi-pass membrane protein; ATG11 (Q12527) - Autophagy-related protein 11 - Saccharomyces cerevisiae (strain ATCC 204508 / S288c) (Baker's yeast) - Membrane / Peripheral membrane protein; ATG23 (Q06671) - Autophagy-related protein 23 - Saccharomyces cerevisiae (strain ATCC 204508 / S288c) (Baker's yeast) - Cytoplasm; YJL181W (P46987) - UPF0508 protein YJL181W - Saccharomyces cerevisiae (strain ATCC 204508 / S288c) (Baker's yeast); ATG1 (P53104) - Serine/threonine-protein kinase ATG1 - Saccharomyces cerevisiae (strain ATCC 204508 / S288c) (Baker's yeast) - Cytoplasm; ATG2 (P53855) - Autophagy-related protein 2 - Saccharomyces cerevisiae (strain ATCC 204508 / S288c) (Baker's yeast); ATG13 (Q06628) - Autophagy-related protein 13 - Saccharomyces cerevisiae (strain ATCC 204508 / S288c) (Baker's yeast) - Cytoplasm; ATG18 (P43601) - Autophagy-related protein 18 - Saccharomyces cerevisiae (strain ATCC 204508 / S288c) (Baker's yeast) - 2 TMS - Preautophagosomal structure membrane / Peripheral membrane protein; ATG9 (Q5ANC9) - Autophagy-related protein 9 - Candida albicans (strain SC5314 / ATCC MYA-2876) (Yeast) - 6 TMS; ATG22 (P25568) - Autophagy-related protein 22 - Saccharomyces cerevisiae (strain ATCC 204508 / S288c) (Baker's yeast) - 11 TMS - Vacuole membrane / Multi-pass membrane protein; ATG27 (P46989) - Autophagy-related protein 27 - Saccharomyces cerevisiae (strain ATCC 204508 / S288c) (Baker's yeast) - 1 TMS - Cytoplasmic vesicle membrane / Single-pass type I membrane protein
  Structures: 6KYB, 6KBM, 6KBN, 6VZF
  PMIDs: 1574125, 8663607, 11058089, 14536056, 16847258, 18407956, 8972581, 9169867, 8224160, 7593182, 10735854, 10662773, 11689437, 11382760, 14504273, 14723849, 16874040, 17178909, 17329962, 18829864, 19371383, 9169875, 10995454, 11309418, 12479808, 14562095, 14562106, 19619494, 19619495, 20639194, 9169871, 14734026, 8641269, 9046087, 9224897, 9169869, 9190802, 10837477, 11486014, 12589048, 15665377, 8896273, 9169873, 10029994, 11675007, 17563356, 9224892, 11086004, 17330950, 7670463, 11470404, 11707261, 11739783, 15103325, 17699591, 19037259

The autophagy protein complex. The molecular mechanisms of autophagy have been reviewed (Hurley and Young 2017; Dupont et al. 2017). Autophagy is related to apoptosis and autoimmunity (Song et al. 2017; Wu and Adamopoulos 2017). It is an intracellular degradation process carried out by a double-membrane organelle, termed the autophagosome (Molino et al. 2017). Three proteins (TM9SF1 (TC#8.A.68.1.13), TMEM166 (listed here) and TMEM74 (TC# 9.B.189.2.1)) regulate autophagosome formation (He et al. 2009). The generation of Atg9 vesicles from a Rab11-positive reservoir is tightly controlled by the Bif-1-DNM2 membrane fission machinery in response to cellular demand for autophagy. ATG9A is essential for multiple steps of epithelial tight junction biogenesis and actin cytoskeletal regulation (Dowdell et al. 2020). Autophagy involves capture of cytoplasmic materials into double-membraned autophagosomes that subsequently fuse with lysosomes for degradation of the materials by lysosomal hydrolases. The cryoelectron microscopy structure of the human ATG9A isoform at 2.9-Å resolution has been solved (Guardia et al. 2020). The structure reveals a fold with a homotrimeric domain-swapped architecture, multiple membrane spans, and a network of branched cavities, consistent with ATG9A being a membrane transporter. Mutational analyses support a role for the cavities in the function of ATG9A. Structure-guided molecular simulations predict that ATG9A causes membrane bending, explaining the localization of this protein to small vesicles and highly curved edges of growing autophagosomes (Guardia et al. 2020). The mechanism of Atg9 recruitment by Atg11 in the cytoplasm-to-vacuole targeting pathway has been examined (Coudevylle et al. 2022). Autophagosomes form de novo, but how is poorly understood. Particularly enigmatic are autophagy-related protein 9 (Atg9)-containing vesicles that are required for autophagy machinery assembly but do not supply the bulk of the autophagosomal membrane. Sawa-Makarska et al. 2020 reconstituted autophagosome nucleation using recombinant components from yeast. They found that Atg9 proteoliposomes first recruited the phosphatidylinositol 3-phosphate kinase complex, followed by Atg21, the Atg2-Atg18 lipid transfer complex, and the E3-like Atg12-Atg5-Atg16 complex, which promoted Atg8 lipidation. They found that Atg2 could transfer lipids for Atg8 lipidation. In selective autophagy, these reactions could potentially be coupled to cargo via Atg19-Atg11-Atg9 interactions. They proposed that Atg9 vesicles form seeds that establish membrane contact sites to initiate lipid transfer from compartments such as the endoplasmic reticulum (Sawa-Makarska et al. 2020). Drosophila Atg9 regulates the actin cytoskeleton via interactions with profilin and Ena (Kiss et al. 2020). RUSC2 and WDR47 oppositely regulate kinesin-1-dependent distribution of ATG9A to the cell periphery (Guardia et al. 2021). The adaptor protein chaperone AAGAB (TC family 8.A.203) stabilizes AP-4 complex subunits (Mattera et al. 2022). The cryoelectron microscopy structure of the human ATG9A isoform at 2.9-Å resolution has been solved (Guardia et al. 2020). The structure reveals a fold with a homotrimeric domain-swapped architecture, multiple membrane spans, and a network of branched cavities, consistent with ATG9A being a membrane transporter. Mutational analyses support a role for the cavities in the function of ATG9A. Structure-guided molecular simulations predict that ATG9A causes membrane bending, explaining the localization of this protein to small vesicles and highly curved edges of growing autophagosomes (Guardia et al. 2020). Both GLUT2 and GLUT3 have been expressed in yeast and exhibit most of the characteristics of the proteins expressed in humans (Schmidl et al. 2020). WDR45 variants are a major cause of a clinically variable intellectual disability syndrome from early infancy in females (Abe-Hatano et al. 2024).
  Example: The autophagy protein complex of Homo sapiens ATG14 of 492 aas (Q6ZNE5) ATG7 of 703 aas (O95352) ATG4B of 393 aas (Q9Y4P1) ATG9A of 839 aas and 6 - 8 TMSs (Q7Z3C6) ATG16L1 of 607 aas (Q676U5) ATG13 of 517 aas (O75143) ATG4D of 474 aas (Q86TL0) ATG3 of 314 aas (Q9NT62) ATG12 of 140 aas (O94817) ATG101 of 218 aas (Q9BSB4) ATG2 of 1,938 aas (Q2TAZ0) ATG9B of 924 aas (Q674R7) ATG2B of 2078 aas (Q96BY7) ATG16L2 of 619 aas (Q8NAA4) ATG5 of 275 aas (A9UGY9)
  Proteins: ATG14 (Q6ZNE5) - Beclin 1-associated autophagy-related key regulator - Homo sapiens (Human) - Cytoplasm; ATG7 (O95352) - Ubiquitin-like modifier-activating enzyme ATG7 - Homo sapiens (Human); ATG4B (Q9Y4P1) - Cysteine protease ATG4B - Homo sapiens (Human) - Cytoplasm; ATG9A (Q7Z3C6) - Autophagy-related protein 9A - Homo sapiens (Human) - 7 TMS - Cytoplasmic vesicle / Multi-pass membrane protein; ATG16L1 (Q676U5) - Autophagy-related protein 16-1 - Homo sapiens (Human) - 1 TMS - Cytoplasm; ATG13 (O75143) - Autophagy-related protein 13 - Homo sapiens (Human) - 1 TMS - Cytoplasm; ATG4D (Q86TL0) - Cysteine protease ATG4D - Homo sapiens (Human) - 1 TMS; ATG3 (Q9NT62) - Ubiquitin-like-conjugating enzyme ATG3 - Homo sapiens (Human); ATG12 (O94817) - Ubiquitin-like protein ATG12 - Homo sapiens (Human) - 1 TMS - Cytoplasm; ATG101 (Q9BSB4) - Autophagy-related protein 101 - Homo sapiens (Human); ATG2A (Q2TAZ0) - Autophagy-related protein 2 homolog A - Homo sapiens (Human) - Preautophagosomal structure membrane / Peripheral membrane protein; ATG9B (Q674R7) - Autophagy-related protein 9B - Homo sapiens (Human) - 6 TMS - Cytoplasmic vesicle / Multi-pass membrane protein; ATG2B (Q96BY7) - Autophagy-related protein 2 homolog B - Homo sapiens (Human); ATG16L2 (Q8NAA4) - Protein Atg16l2 - Homo sapiens (Human) - 1 TMS - Cytoplasm; ATG5 (A9UGY9) - Autophagy protein 5 - Homo sapiens (Human) - Preautophagosomal structure membrane / Peripheral membrane protein; EVA1A (Q9H8M9) - Protein eva-1 homolog A - Homo sapiens (Human) - 1 TMS - Endoplasmic reticulum membrane / Single-pass membrane protein; BECN1 (Q14457) - Beclin-1 - Homo sapiens (Human) - Mitochondrion; WDR45 (Q9Y484) - WD repeat domain phosphoinositide-interacting protein 4 - Homo sapiens (Human)
  Structures: 3WAO, 5C50, 5XUY, 5XV1, 5XV3, 5XV4, 5XV6, 6HYN, 4GDK, 4GDL, 4NAW, 6KLR, 4TQ0, 5D7G, 5NPV, 5NPW, 5NUV, 5ZYX, 6HOL, 6WQZ, 6WR4, 4WZG, 2CY7, 2D1I, 2Z0D, 2Z0E, 2ZZP, 5LXH, 5LXI

Plant autophagy protein complex. This complex plays roles in development and stress responses (Lv et al. 2014). Autophagic regulators and receptors have been identified (Zeng et al. 2016). Autophagy may play a role in sexual reproduction (Kurusu and Kuchitsu 2017). LptB2FG displays adenylate kinase activity in vitro dependent on binding partners LptC/LptA (Baeta et al. 2021). Cyclopaldic acid, the main phytotoxic metabolite of Diplodia cupressi, induces programmed cell death and autophagy in Arabidopsis thaliana (Samperna et al. 2022).
  Example: Autophagy complex of Arabidopsis thaliana (Mouse-ear cress) ATG18A of 425 aas (Q93VB2) ATG6 of 517 aas (Q9M367) ATG8A of 137 aas (A8MS84) ATG7 of 697 aas (Q94CD5) ATG11 of 1,148 aas (Q9SUG7) ATG10 of 225 aas (Q8VZ52) ATG1A of 626 aas (Q94C95) ATG5 of 337 aas (Q9FFI2) ATG4B of 477 aas (Q9M1Y0) ATG9 of 866 aas (Q8RUS5) ATG3 of 313 aas (Q0WWQ1) ATG13A of 603 aas (Q9SCK0) ATG2 of 1,892 aas (F8S296) ATG12A of 96 aas (Q8S924) ATG1C of 733 aas (F4IRW0)
  Proteins: ATG18A (Q93VB2) - Autophagy-related protein 18a - Arabidopsis thaliana (Mouse-ear cress) - 1 TMS; ATG6 (Q9M367) - Beclin-1-like protein - Arabidopsis thaliana (Mouse-ear cress); APG8A (A8MS84) - Autophagy-related protein - Arabidopsis thaliana (Mouse-ear cress) - 1 TMS; ATG7 (Q94CD5) - Ubiquitin-like modifier-activating enzyme atg7 - Arabidopsis thaliana (Mouse-ear cress); LOC112288068 (A9SUG7) - Lactoylglutathione lyase - Physcomitrella patens subsp. patens (Moss); ATG10 (Q8VZ52) - Ubiquitin-like-conjugating enzyme ATG10 - Arabidopsis thaliana (Mouse-ear cress); ATG1A (Q94C95) - Serine/threonine-protein kinase ATG1a - Arabidopsis thaliana (Mouse-ear cress) - 1 TMS; ATG5 (Q9FFI2) - Autophagy protein 5 - Arabidopsis thaliana (Mouse-ear cress) - 1 TMS - Cytoplasm; ATG4B (Q9M1Y0) - Cysteine protease ATG4b - Arabidopsis thaliana (Mouse-ear cress) - Cytoplasm; ATG9 (Q8RUS5) - Autophagy-related protein 9 - Arabidopsis thaliana (Mouse-ear cress) - 9 TMS; ATG2 (F8S296) - Autophagy-related protein 2 - Arabidopsis thaliana (Mouse-ear cress) - 1 TMS; ATG1C (F4IRW0) - Serine/threonine-protein kinase ATG1c - Arabidopsis thaliana (Mouse-ear cress) - 1 TMS; ATG3 (Q0WWQ1) - Autophagy-related protein 3 - Arabidopsis thaliana (Mouse-ear cress); ATG13A (Q9SCK0) - Autophagy-related protein 13a - Arabidopsis thaliana (Mouse-ear cress) - Cytoplasmic vesicle; ATG12A (Q8S924) - Ubiquitin-like protein ATG12A - Arabidopsis thaliana (Mouse-ear cress) - Cytoplasm
  Structures: 3VX8

Name of this entry: The Autophagy-related Phagophore-formation Transporter (APT) Family (TC 9.A.15).